# PTEN mutation
KEGG variant 5728v2, Homo sapiens
Type: Loss of function
Gene: PTEN  phosphatidylinositol 3,4,5-trisphosphate 3-phosphatase and dual-specificity protein phosphatase PTEN isoform PTEN

Variations
mutation L108P; ClinVar: 418436; COSM: 53084
mutation R130Q; ClinVar: 7829; dbSNP: rs121909229; COSM: 5033
mutation L139*; ClinVar: 427590; dbSNP: rs1085308048; COSM: 5294 3368150
mutation Q298*; ClinVar: 187657; dbSNP: rs371387815; COSM: 5156
mutation E157*; ClinVar: 7814; dbSNP: rs121909220; COSM: 921104
mutation D19N; ClinVar: 7837; dbSNP: rs121909233; COSM: 5057
mutation C211*; ClinVar: 7836; dbSNP: rs121909232; COSM: 5306
mutation V217I; ClinVar: 7838; dbSNP: rs121909234; COSM: 5058
mutation R335*; ClinVar: 7833; dbSNP: rs121909231; COSM: 5151
mutation H123Y; ClinVar: 189486; dbSNP: rs786204931
mutation G165R; ClinVar: 428256; dbSNP: rs587782603
mutation Q245*; ClinVar: 186396; dbSNP: rs786202918; COSM: 5159
mutation S59*; ClinVar: 404151; dbSNP: rs1060500116; COSM: 5313
mutation R130G; ClinVar: 375958; dbSNP: rs121909224; COSM: 5219
mutation R233*; ClinVar: 7813; dbSNP: rs121909219; COSM: 5154
mutation P95L; ClinVar: 189403; dbSNP: rs786204856; COSM: 5105
mutation M134L; COSM: 5204
mutation F90S; COSM: 5141
mutation D24N; ClinVar: 185200; dbSNP: rs786201995; COSM: 5079
mutation H93D; COSM: 5283
mutation V255A; COSM: 5046
mutation G129R; ClinVar: 189484; dbSNP: rs786204929
mutation S170R; ClinVar: 7815; dbSNP: rs121909221
mutation K13*; COSM: 86063
mutation P38S; COSM: 5142
mutation P38L; COSM: 3736937
mutation Y76*; COSM: 5322
mutation C105R; COSM: 23625
mutation H118L; COSM: 3736941
mutation T167A; COSM: 5052
mutation D162V; COSM: 1167954
mutation G127E; COSM: 5143
mutation P244S; COSM: 5119
mutation P339L; COSM: 5148
mutation K267Rfs; ClinVar: 92828; dbSNP: rs121913289
mutation K164Rfs; ClinVar: 189448; dbSNP: rs786204900

Networks
PI3K signaling (cancer) (nt06214)
Hepatocellular carcinoma (nt06263)
Small cell lung cancer (nt06267)
Melanoma (nt06268)
Breast cancer (nt06270)
Endometrial cancer (nt06271)
Prostate cancer (nt06272)
Glioma (nt06273)
PI3K signaling (nt06530)

Diseases
Small cell lung cancer (H00013)
Prostate cancer (H00024)
Endometrial cancer (H00026)
Breast cancer (H00031)
Melanoma (H00038)
Glioma (H00042)
Hepatocellular carcinoma (H00048)

References
Myers MP et al. P-TEN, the tumor suppressor from human chromosome 10q23, is a dual-specificity phosphatase. Proc Natl Acad Sci U S A 94:9052-7 (1997) PMID:9256433
Li J et al. PTEN, a putative protein tyrosine phosphatase gene mutated in human brain, breast, and prostate cancer. Science 275:1943-7 (1997) PMID:9072974
Tashiro H et al. Mutations in PTEN are frequent in endometrial carcinoma but rare in other common gynecological malignancies. Cancer Res 57:3935-40 (1997) PMID:9307275
Yao YJ et al. PTEN/MMAC1 mutations in hepatocellular carcinomas. Oncogene 18:3181-5 (1999) doi:10.1038/sj.onc.1202659
